GTB1, Gtb1p (Saccharomyces cerevisiae S288c)
============================================

Lipid-related gene in the LIPID MAPS Proteome Database (LMP007114). Gene ID 851807. UniProt Q04924.

Synonyms: -
Alternate names: Gtb1p
Function: Subunit of glucosidase 2, which cleaves sequentially the 2 innermost alpha-1,3-linked glucose residues from the Glc(2)Man(9)GlcNAc(2) oligosaccharide precursor of immature glycoproteins. Specifically required for the cleavage of the final glucose. {ECO:0000269 PubMed:16373354}.
Subcellular Location: Endoplasmic reticulum {ECO:0000269 PubMed:14562095, ECO:0000269 PubMed:16373354}.
Subunit: Heterodimer of a catalytic subunit alpha (ROT2) and a subunit beta (GTB1).
Reactome pathways: Advanced glycosylation endproduct receptor signaling; Immune System; Innate Immune System
GO process: N-glycan processing (IEA); polysaccharide biosynthetic process (IMP); protein N-linked glycosylation (IMP)
GO component: endoplasmic reticulum lumen (IDA); glucosidase II complex (IPI)
Domains: Glucosidase 2 subunit beta; Glucosidase II beta subunit, N-terminal; Glucosidase II beta subunit-like; Low-density lipoprotein (LDL) receptor class A repeat; Mannose-6-phosphate receptor binding domain